Relations of Homo sapiens SRP72 in Comparative Toxicogenomics Database, through Pathway Commons
Pathway Commons computed the links between genes from records about chemicals. Many just mean that two genes share a chemical or a treatment in the cited papers.

SRP72 has its expression controlled by INS [PMID 28628672].
SRP72 is affected by 1-chloro-2,4-dinitrobenzene [PMID 17374397]; 17beta-estradiol [PMID 19167446]; 3-isobutyl-1-methyl-7H-xanthine [PMID 28628672]; 4-(ethoxymethylene)-2-phenyloxazol-5-one [PMID 17374397]; 5-fluorouracil [PMID 16584549]; Bisphenol B [PMID 34186270]; FR900359 [PMID 37730182]; acrolein [PMID 32699268]; all-trans-retinoic acid [PMID 33167477]; alpha-pinene [PMID 32699268]; aristolochic acid A [PMID 33212167]; atazanavir sulfate [PMID 33819548]; azoxystrobin [PMID 33512557]; benzo[a]pyrene diol epoxide I [PMID 26238291]; bisphenol A [PMID 30903817, 34186270]; bisphenol F [PMID 28628672]; caffeine [PMID 35688186]; chenodeoxycholic acid [PMID 33819548]; coumarin [PMID 35688186]; cyclosporin A [PMID 20106945, 25562108, 27989131, 33819548]; deguelin [PMID 33512557]; deoxycholic acid [PMID 33819548]; dexamethasone [PMID 28628672]; dicrotophos [PMID 28302478]; disodium selenite [PMID 18175754].
SRP72 is affected by formaldehyde [PMID 23649840]; glycochenodeoxycholic acid [PMID 33819548]; glycocholic acid [PMID 33819548]; glycodeoxycholic acid [PMID 33819548]; hydralazine [PMID 17183730]; hydrogen peroxide [PMID 20044591]; indometacin [PMID 28628672]; ivermectin [PMID 32959892]; methyl methanesulfonate [PMID 23649840]; nefazodone [PMID 33819548]; nickel sulfate [PMID 17374397, 18651567]; oxaliplatin [PMID 17762391]; ozone [PMID 32699268, 35430440]; perfluorooctanoic acid [PMID 26879310]; picoxystrobin [PMID 33512557]; polychlorobiphenyl [PMID 21334430]; ribonucleotide; sodium arsenite [PMID 30528433]; sunitinib [PMID 31533062]; valproic acid [PMID 17183730, 19101580, 23179753, 25979313, 27188386]; volatile organic compound [PMID 32699268].